# Wphvirus HNH endonuclease
KEGG ortholog K27446

[Functional classification]
* KEGG Orthology (KO) > Not Included in Pathway or Brite > Unclassified: genetic information processing > Viral proteins
